Escherichia_coli_MG1655_HMOs (BioModels MODEL2405300001): Phenylalanine metabolism
Organism: Escherichia coli
16 reactions and 22 genes.
The model assigns no subsystems; reactions are grouped by the KEGG pathway of their KEGG reaction, so a group may be only a fragment of its pathway.

reaction | equation | compartment | EC | gene rule | PMID
3HCINNMH: 3-hydroxycinnamate hydroxylase | 3-hydroxycinnamic acid + H+ + Nicotinamide adenine dinucleotide - reduced + O2 → 2,3-dihydroxicinnamic acid + H2O + Nicotinamide adenine dinucleotide | cytosol | 1.14.13.127 | NP_414881.1 | -
DHCINDO: 2,3-dihydroxycinnamate 1,2-dioxygenase | 2,3-dihydroxicinnamic acid + O2 → H+ + 2-hydroxy-6-ketononatrienedioate | cytosol | 1.13.11.16 | NP_414882.1 | -
3HPPPNH: 3-(3-hydroxy-phenyl)propionate hydroxylase | 3-(3-hydroxy-phenyl)propionate + H+ + Nicotinamide adenine dinucleotide - reduced + O2 → 3-(2,3-Dihydroxyphenyl)propanoate + H2O + Nicotinamide adenine dinucleotide | cytosol | 1.14.13.127 | NP_414881.1 | -
HPPPNDO: 2,3-dihydroxypheylpropionate 1,2-dioxygenase | 3-(2,3-Dihydroxyphenyl)propanoate + O2 → H+ + 2-Hydroxy-6-oxonona-2,4-diene-1,9-dioate | cytosol | 1.13.11.16 | NP_414882.1 | -
CINNDO: Cinnamate dioxygenase | Trans-Cinnamate + H+ + Nicotinamide adenine dinucleotide - reduced + O2 → Cis-3-(3-carboxyethenyl)-3,5-cyclohexadiene-1,2-diol + Nicotinamide adenine dinucleotide | cytosol | 1.14.12.19 | NP_417033.1 and NP_417034.1 and NP_417035.1 and NP_417037.1 | -
DHCIND: 2,3-dihydroxycinnamate dehydrogenase | Cis-3-(3-carboxyethenyl)-3,5-cyclohexadiene-1,2-diol + Nicotinamide adenine dinucleotide → 2,3-dihydroxicinnamic acid + H+ + Nicotinamide adenine dinucleotide - reduced | cytosol | 1.3.1.87 | NP_417036.1 | -
HADPCOADH3: 3-hydroxyadipyl-CoA dehydrogenase (NAD+) | (3S)-3-Hydroxyadipyl-CoA + Nicotinamide adenine dinucleotide ⇌ H+ + Nicotinamide adenine dinucleotide - reduced + 3-Oxoadipyl-CoA | cytosol | 1.1.1.157, 1.1.1.35 | NP_415913.1 | -
3OXCOAT: 3-oxoadipyl-CoA thiolase | Coenzyme A + 3-Oxoadipyl-CoA → Acetyl-CoA + Succinyl-CoA | cytosol | 2.3.1.16, 2.3.1.174 | NP_415915.1 or NP_417321.2 | -
ACALD: Acetaldehyde dehydrogenase (acetylating) | Acetaldehyde + Coenzyme A + Nicotinamide adenine dinucleotide ⇌ Acetyl-CoA + H+ + Nicotinamide adenine dinucleotide - reduced | cytosol | 1.2.1.10 | NP_414885.1 or NP_415757.1 or NP_416950.1 | -
HOPNTAL: 4-hydroxy-2-oxopentanoate aldolase | 4-Hydroxy-2-oxopentanoate → Acetaldehyde + Pyruvate | cytosol | 4.1.2.n4, 4.1.3.39 | NP_414886.1 | -
PEAMNO: Phenethylamine oxidase | H2O + O2 + Phenethylamine → Hydrogen peroxide + Ammonium + Phenylacetaldehyde | cytosol | 1.4.3.21, 1.4.3.22, 1.4.3.4, 1.4.3.6 | - | -
ALDD19xr: Aldehyde dehydrogenase (phenylacetaldehyde, NAD) | H2O + Nicotinamide adenine dinucleotide + Phenylacetaldehyde ⇌ 2 H+ + Nicotinamide adenine dinucleotide - reduced + Phenylacetic acid | cytosol | 1.2.1.39, 1.2.1.5 | NP_415903.4 | -
PACCOAL: Phenylacetate-CoA ligase | ATP + Coenzyme A + Phenylacetic acid → AMP + Phenylacetyl-CoA + Diphosphate | cytosol | 6.2.1.30 | NP_415916.1 | -
PEAMNOpp: Phenethylamine oxidase | H2O + O2 + Phenethylamine → Hydrogen peroxide + Ammonium + Phenylacetaldehyde | periplasm | 1.4.3.21, 1.4.3.22, 1.4.3.4, 1.4.3.6 | NP_415904.3 | -
PHETA1: Phenylalanine transaminase | 2-Oxoglutarate + L-Phenylalanine ⇌ L-Glutamate + Phenylpyruvate | cytosol | 2.6.1.1, 2.6.1.5, 2.6.1.57, 2.6.1.9 | NP_415133.1 or NP_415448.1 or NP_418478.1 or YP_026247.1 | -
PPOR: Phenylpyruvate:oxygen oxidoreductase (hydroxylating,decarboxylating) | O2 + Phenylpyruvate → 2-Hydroxyphenylacetate + CO2 | cytosol | 1.13.11.27 | NP_417219.1 | -

Genes: NP_414881.1, NP_415915.1, NP_417321.2, NP_414885.1, NP_415757.1, NP_416950.1, NP_415903.4, NP_417033.1, NP_417034.1, NP_417035.1, NP_417037.1, NP_417036.1, NP_414882.1, NP_415913.1, NP_414886.1, NP_415916.1, NP_415904.3, NP_415133.1, NP_415448.1, NP_418478.1, YP_026247.1, NP_417219.1